CD226 antigen
KEGG ortholog K06567
Symbol: CD226, DNAM1

[Pathways]
Cell adhesion molecules (map04514)
IgSF CAM signaling (map04517)

[Diseases]
Type 1 diabetes mellitus (H00408)

[Functional classification]
KEGG Orthology (KO) > Brite Hierarchies > Protein families: signaling and cellular processes > CD molecules
CD molecules > Proteins

[Genes in model organisms]
Homo sapiens (human): CD226
Mus musculus (house mouse): Cd226
Rattus norvegicus (rat): Cd226
Danio rerio (zebrafish): cd226

[References]
Shibuya A et al. DNAM-1, a novel adhesion molecule involved in the cytolytic function of T lymphocytes. Immunity 4:573-81 (1996) PMID:8673704
